Organism: Psychromonadaceae/Aeromonadales
Source: RegPrecise 3
Regulator type: RNA regulatory element
Genomes: Moritella sp. PE36 (1 genes); Psychromonas sp. CNPT3 (1 genes); Aeromonas hydrophila subsp. hydrophila ATCC 7966 (1 genes); Aeromonas salmonicida subsp. salmonicida A449 (1 genes); Tolumonas auensis DSM 9187 (1 genes)

Regulated gene orthologs, most conserved first:
- ribB (3,4-dihydroxy-2-butanone 4-phosphate synthase): 5 of 5 genomes (PE36_19425, PCNPT3_11584, AHA_1311, ASA_1293, Tola_1102)

Regulog: FMN - Psychromonadaceae/Aeromonadales
Biological process: Riboflavin biosynthesis
Effector: Flavin mononucleotide
Regulator family: RF00050
